TLK1 (Homo sapiens): relations recorded in PhosphoSitePlus

TLK1 controls phosphorylation of AKTIP [PMID 35366279]; H3C1 [PMID 6281254, 10856237, 10911985, 10949293, 11314006, 11784863 and 165 more]; H3C10 [PMID 6281254, 10856237, 10911985, 10949293, 11314006, 11784863 and 165 more]; H3C11 [PMID 6281254, 10856237, 10911985, 10949293, 11314006, 11784863 and 165 more]; H3C12 [PMID 6281254, 10856237, 10911985, 10949293, 11314006, 11784863 and 165 more]; H3C2 [PMID 6281254, 10856237, 10911985, 10949293, 11314006, 11784863 and 165 more]; H3C3 [PMID 6281254, 10856237, 10911985, 10949293, 11314006, 11784863 and 165 more]; H3C4 [PMID 6281254, 10856237, 10911985, 10949293, 11314006, 11784863 and 165 more]; H3C6 [PMID 6281254, 10856237, 10911985, 10949293, 11314006, 11784863 and 165 more]; H3C7 [PMID 6281254, 10856237, 10911985, 10949293, 11314006, 11784863 and 165 more]; H3C8 [PMID 6281254, 10856237, 10911985, 10949293, 11314006, 11784863 and 165 more]; MAPKAPK5 [PMID 21712546, 23186163, 23312004, 23749302, 24719451, 25159151 and 3 more]; NEK1 [PMID 28426283, 30928383, 35366279]; RAD9A [PMID 12709442, 12734188, 18940270, 19651622, 20021694, 20305300 and 15 more].
TLK1 has its phosphorylation controlled by CHEK1 [PMID 12660173, 18159951, 21851590, 23749302, 24376897, 27251275].